Pathway figure: Metabolic pathway for the biosynthesis of phenolic acid glycerides in L
Paper: Integrated MALDI-MSI and UHPLC-OE-MS for Spatial Visualization and Biosynthetic Pathway Elucidation of Bioactive Metabolites in Lilium lancifolium Thunb. Qibo Deng, et al. Molecules. 2026 Jun;31(11). PMC13258513, F9
Text mining of the figure suggests these Homo sapiens genes: PAM, LRIT1, SHCBP1, ADHFE1, COMT, TALDO1, LRSAM1

Caption: A metabolic pathway for the biosynthesis of phenolic acid glycerides in L. lancifolium bulb was proposed based on the integrated analysis of MALDI-MSI and UHPLC-OE-MS. PAL, phenylalanine ammonia-lyase; TAL, tyrosine ammonia-lyase; C4H, cinnamate 4-hydroxylase; C3H, 4-coumarate 3-hydroxylase; 4CL, 4-coumarate-CoA: ligase; COMT, cinnamyl (caffeate) O-methyltransferase; HCT, quinate/shikimate p-hydroxycinnamoyl transferase; CCoAOMT, caffeoyl-CoA 3-O-methyl transferase. The solid black arrows indicate the biosynthetic pathways reported in the literature, while the dashed arrows represent the pathways we propose. Substances labeled in blue font are detected in the present study, while those labeled in black font are not detected in this study
